Organism: Escherichia coli K-12 MG1655
EC: 3.1.3.74
Location: Cytoplasmic
General function: Involved in catalytic activity
Specific function: Catalyzes the dephosphorylation of the artificial chromogenic substrate p-nitrophenyl phosphate (pNPP) and of the natural substrates pyridoxalphosphate and erythrose 4-phosphate

Reactions
Fructose 6-phosphate + Phosphate => Fructose 1,6-bisphosphate + Water
Fructose 1,6-bisphosphate + Water => Phosphate + D-tagatofuranose 6-phosphate

Pathways
Gluconeogenesis from L-malic acid (PW000819); glycerol metabolism (PW000914); glycerol metabolism II (PW000915); glycerol metabolism III (sn-glycero-3-phosphoethanolamine) (PW000916); glycerol metabolism IV (glycerophosphoglycerol) (PW000917); glycerol metabolism V (glycerophosphoserine) (PW000918); glycolysis and pyruvate dehydrogenase (PW000785)

Metabolites
D-tagatofuranose 6-phosphate; Fructose 1,6-bisphosphate; Fructose 6-phosphate; Inorganic phosphate; Phosphate; Pyridoxal; Pyridoxal 5'-phosphate; Pyridoxine; Pyridoxine 5'-phosphate; Water

Gene Ontology
Component: cell part; membrane
Function: adenyl nucleotide binding; adenyl ribonucleotide binding; ATP binding; ATPase activity, coupled to transmembrane movement of ions; ATPase activity, coupled to transmembrane movement of ions, phosphorylative mechanism; binding; catalytic activity; hydrolase activity; ion transmembrane transporter activity; nucleoside binding; purine nucleoside binding; substrate-specific transmembrane transporter activity; transmembrane transporter activity; transporter activity
Process: ATP biosynthetic process; cellular nitrogen compound metabolic process; metabolic process; nitrogen compound metabolic process; nucleobase, nucleoside and nucleotide metabolic process; nucleobase, nucleoside, nucleotide and nucleic acid metabolic process; nucleoside phosphate metabolic process; nucleotide metabolic process; purine nucleoside triphosphate biosynthetic process; purine nucleotide biosynthetic process; purine nucleotide metabolic process; purine ribonucleoside triphosphate biosynthetic process

References
PMID 9278503, PMID 16738553, PMID 15808744, PMID 7665460, PMID 8905232, PMID 8564363

Protein: Phosphatase ybhA (ybhA, b0766, UniProt P21829)